An enzyme class
Reactions measured:
- H2O + Cephalosporin C <-> Acetate + Deacetylcephalosporin C
- H2O + 7-Aminocephalosporanic acid <-> Acetate + deacetyl-7-Aminocephalosporanic acid
- H2O + Cephalothin <-> Acetate + Deacetylcephalothin

EC 3.1.1.41, cephalosporin-C deacetylase (SABIO-RK enzyme)
Other names: cephalosporin-C acetylhydrolase; cephalosporin C acetyl-hydrolase; cephalosporin C acetylase; cephalosporin acetylesterase; cephalosporin C acetylesterase; cephalosporin C acetyl-esterase; cephalosporin C deacetylase
Class: Hydrolases > Acting on ester bonds > Carboxylic ester hydrolases